Reaction: NADH (MNXM10) + (5Z,8Z,11Z,14Z)-eicosatetraenoate (MNXM1107770) = abieta-7,13-dien-18-al (MNXM490943) + NAD(+) (MNXM8) + H2O (WATER)
Not balanced or not checked.

The same reaction in each source database:
- ModelSEED: H2O + NAD + Abietal = NADH + Arachidonate

Names: aldehyde dehydrogenase [NAD(P)+]; ALDEHYDE-DEHYDROGENASE-NADORNOP+-RXN.c.metaexp.ARACHIDONIC_ACID_CPD-8693_NAD_NADH; ALDH; aldehyde:NAD(P)+ oxidoreductase; aldehyde dehydrogenase [NAD(P)(+)]
EC numbers: 1.2.1.5 (aldehyde dehydrogenase [NAD(P)(+)])
Source identifiers: ModelSEED rxn36378
MetaNetX MNXR181696
